RO5166017
Type: synthetic organic

Targets:
1. TA1 receptor [Taar1] (agonist, full agonist; pKi 8.6; rat; PMID 21525407)
2. TA1 receptor [TAAR1] (agonist, full agonist; pEC50 7.3; human; PMID 21525407)
3. TA1 receptor [TAAR1] (agonist, full agonist; pKi 7.5; human; PMID 21525407)
4. TA1 receptor [Taar1] (agonist, full agonist; pEC50 7.9; rat; PMID 21525407)
5. TA1 receptor [Taar1] (agonist, partial agonist; pKi 8.7; mouse; PMID 21525407)
6. TA1 receptor [Taar1] (agonist, partial agonist; pEC50 8.5; mouse; PMID 21525407)